# Chlorobenside
KEGG compound C14584
Also called: 4-Chlorobenzyl 4-chlorophenyl sulfide

## Properties
  Formula: C13H10Cl2S
  Exact mass: 267.9880
  Mol weight: 269.19

## Classification
  Pesticides > Obsolete pesticides > Herbicides > Amide herbicides

## Cross-references
  CAS: 103-17-3
  PubChem: 17395584
  ChEBI: 34625
  NIKKAJI: J66.347F
